il13 (ZFIN:ZDB-GENE-100727-2)
GO-CAM causal activity model. Organism: Danio rerio.

Annotated activities:
- il13 acts causally upstream of or within cellular response to lipopolysaccharide [direct assay: PMID 27418527]